A lipid-related gene of Rattus norvegicus (LIPID MAPS Proteome Database).

Function: Regulates RHOA activity, and plays a role in cytoskeleton remodeling. Necessary for normal completion of cytokinesis. Plays a role in maintaining normal diacylglycerol levels in the Golgi apparatus. Binds phosphatidyl inositol phosphates (in vitro). May catalyze the transfer of phosphatidylinositol and phosphatidylcholine between membranes. Necessary for maintaining the normal structure of the endoplasmic reticulum and the Golgi apparatus. Required for protein export from the endoplasmic reticulum and the Golgi. Binds calcium ions (By similarity)
Ptm: Phosphorylated on multiple sites by CDK1 at the onset of mitosis. Phosphorylation facilitates dissociation from the Golgi complex and is required for interaction with PLK1 (By similarity)
Ptm: Phosphorylated on threonine residues upon treatment with oleic acid
Ptm: Phosphorylated on tyrosine residues by PTK2B
Similarity: Belongs to the PtdIns transfer protein family. PI transfer class IIA subfamily
Similarity: Contains 1 DDHD domain. {ECO:0000255 PROSITE- ProRule:PRU00378}.
Subcellular Location: Cytoplasm . Golgi apparatus, Golgi stack membrane ; Peripheral membrane protein {ECO:0000250}. Endoplasmic reticulum membrane ; Peripheral membrane protein . Lipid droplet {ECO:0000250}. Cleavage furrow . Midbody . Note=Peripheral membrane protein associated with Golgi stacks in interphase cells. A minor proportion is associated with the endoplasmic reticulum. Associated with lipid droplets. Dissociates from the Golgi early on in mitosis and localizes to the cleavage furrow and midbody during cytokinesis (By similarity)
Subunit: Interacts with PIK4CA and VAPB. Interacts with PTK2B via its C-terminus. Interacts with RHOA. Has higher affinity for the inactive, GDP-bound form of RHOA. The CDK1-phosphorylated form interacts with PLK1 (By similarity)
GO function: metal ion binding (IEA)
GO process: protein transport (IEA)
GO component: endoplasmic reticulum (IEA); Golgi apparatus (IEA); lipid particle (IEA); membrane (IEA)
Domains: DDHD; HAD-like domain; LNS2, Lipin/Ned1/Smp2; Phosphatidylinositol transfer protein; START-like domain

This is Pitpnm1, phosphatidylinositol transfer protein, membrane-associated 1 (Rattus norvegicus).